Comprehensive tissue-specific gene set enrichment analysis and transcription factor analysis of breast cancer by integrating 14 gene expression datasets
Comprehensive tissue-specific gene set enrichment analysis and transcription factor analysis of breast cancer by integrating 14 gene expression datasets. Wen-Xing Li, et al. Oncotarget. 2017 Jan 24;8(4):6775-6786. PMC5351668, F5

The red and green colors represent the log2(FC) of the corresponding genes.

Possible Homo sapiens genes, matched automatically to the figure's text: FABP4, APOA1, APOA2, PLTP, RORA, FADS2, SLC27A4, LPL, CPT1A, CPT2, ACAA1, ACADL, SCP2, ACADM, SORBS1, ILK, UBC
